p-Coumaroylagmatine
KEGG compound C04498
Also called: N-(4-Guanidinobutyl)-4-hydroxycinnamide; N-(4-Guanidinobutyl)-4-hydroxycinnamamide

## Properties
* Formula: C14H20N4O2
* Exact mass: 276.1586
* Mol weight: 276.33

## Reactions
* p-Coumaroyl-CoA + Agmatine <=> p-Coumaroylagmatine + CoA (R01617, EC 2.3.1.64)
* 2 p-Coumaroylagmatine <=> Hordatine A (R12993)

## Pathways
* Biosynthesis of various plant secondary metabolites (map00999)
* Metabolic pathways (map01100)
* Biosynthesis of secondary metabolites (map01110)

## Cross-references
* PubChem: 7113
* KNApSAcK: C00028060
* NIKKAJI: J817.815A
